MNXR143947: reaction in the MetaNetX namespace

Reaction: UDP + (+)-secoisolariciresinol monoglucoside + H(+) = UDP-alpha-D-glucose + (+)-secoisolariciresinol
Mass and charge balanced.
EC numbers: 2.4.1

The same reaction in each source database:
- MetaCyc RXN-15442: UDP-alpha-D-glucose + (+)-secoisolariciresinol => (+)-secoisolariciresinol monoglucoside + UDP + H+
- ModelSEED rxn48152: UDP-glucose + (+)-secoisolariciresinol = UDP + (+)-secoisolariciresinol monoglucoside
